Category: Pseudodystonia
Organism: Homo sapiens
Source: DisGeNet, disease

Members (7):
1. ALDH5A1, GLRA1, GNAL, KMT2B, PRKRA, THAP1, TOR1A